Organism: Homo sapiens

Regulation collected from pathway and interaction resources:
MYC (Myc proto-oncogene protein) activates [this gene product] [SPIKE; PMID 17093053]
FOXP3 (Forkhead box protein P3) regulates transcription of [this gene product] [HTRIdb; PMID 20554955]
Binding partners, no direction known: XRN2 [HINT, IntAct; PMID 26496610, 26779609, 33961781, 34591612]

Intercellular roles and location: intracellular

Target: CDKN2AIPNL
Identifier: Q96HQ2
Protein name: XRN2 binding domain-containing protein 1